plata_orig_xml (BioModels MODEL2408040005): AminoAcids TrpMetabolism
Organism: an unnamed organism
1 reaction and 2 genes.

- ATP + tRNA_Trp + L_Tryptophan => AMP + Diphosphate + trptrna in the cytoplasm. Tryptophanyl-tRNA synthetase (EC 6.1.1.2), encoded by (PF13_0205) or (PFL2485c).

Genes: PF13_0205, PFL2485c